Chromodomain-helicase-DNA-binding protein 5 (gene CHD5, UniProt Q8TDI0, HMDBP11642, locus 1p36.31); also called CHD-5, ATP-dependent helicase CHD5

Organism: Homo sapiens
EC: 3.6.4.-
Specific function: May play a role in the development of the nervous system and the pathogenesis of neural tumors.

Associated metabolites
Adenosine triphosphate; Water; ADP; Phosphate

Gene Ontology
Biological process: chromatin modification; transcription, DNA-dependent; regulation of transcription, DNA-dependent
Cellular component: nucleus
Molecular function: zinc ion binding; ATP binding; metal ion binding; DNA binding; ATP-dependent helicase activity